Organism: Homo sapiens
Source: CORUM
Cell line: HeLa cells
Purification: transcriptional complementation assay
Reference: PMID 7541038

Subunits (2):
- PPIA (peptidylprolyl isomerase A): Peptidyl-prolyl cis-trans isomerase A
- YY1 (YY1 transcription factor): Transcriptional repressor protein YY1

Complex: PPIA-YY1 complex
In an assay, neither the Gal4 DBD-PPIA (CyPA) fusion or the Gal4 AD-YY1 fusion significantly activated the reporter gene, but the two proteins together activated CAT (chloramphenicol acetyltransferase) activity 10-fold.
Functions: positive regulation of DNA-templated transcription
Drugs: Using CAT (chloramphenicol acetyltransferase) assays in HeLa cells, it was shown that ciclosporin the increases the transcription activity of the PPIA-YY1 complex (PMID: 7541038).
